Mir491 (MGI:MGI:3629651)
Organism: Mus musculus
Type: Gene Ontology causal activity model

Annotated activities:
- Mir491 acts causally upstream of or within sensory perception of sound [expression pattern: PMID 23646144]
- Mir491 acts causally upstream of or within cellular response to decreased oxygen levels [expression pattern: PMID 19147652]